Drug: Hydroxyprogesterone (INN)
KEGG drug D08052

Properties
  Formula: C21H30O3
  Exact mass: 330.2195
  Mol weight: 330.46

Efficacy
  Menstruation disorder agent, Progesterone receptor agonist

Targets
  NR3C3 (PGR)

Pathways of the targets
  Oocyte meiosis (hsa04114)
  Progesterone-mediated oocyte maturation (hsa04914)
  Estrogen signaling pathway (hsa04915)

Class
  Hormonal agent
  DG02004  Progesterone
  DG01666  Progesterone receptor agonist

Classification
  Anatomical Therapeutic Chemical (ATC) classification > G GENITO URINARY SYSTEM AND SEX HORMONES > G03 SEX HORMONES AND MODULATORS OF THE GENITAL SYSTEM > G03D PROGESTOGENS > G03DA Pregnen (4) derivatives > G03DA03 Hydroxyprogesterone
  Drug groups > Hormonal agent > DG02004  Progesterone > DG00467  Hydroxyprogesterone
  Drug groups > Hormonal agent > DG01666  Progesterone receptor agonist > DG00467  Hydroxyprogesterone
  Target-based classification of drugs > Nuclear receptors > Estrogen like receptors > 3-Ketosteroid receptor > NR3C3 (PGR)

Comment
  Same as: C01176
  ATC code: G03DA03
  Chemical structure group: DG00467
  Product (DG00467): D00949<JP/US>

Cross-references
  CAS: 68-96-2
  PubChem: 96024745
  PDB-CCD: 3QZ[PDBj]
  LigandBox: D08052
  NIKKAJI: J4.862C
